PRE6 (SGD:S000005398)
GO-CAM causal activity model. Organism: Saccharomyces cerevisiae S288C.

Annotated activities:
- PRE6 has no recorded molecular function [no data found: GO_REF:0000015]
- PRE6 acts in proteasome-mediated ubiquitin-dependent protein catabolic process [direct assay: PMID 19029916]
- PRE6 acts in proteasomal ubiquitin-independent protein catabolic process [direct assay: PMID 19162040]
Other statements:
- PRE6 (located in mitochondrion) [direct assay: PMID 16806052]
- PRE6 (located in nuclear outer membrane-endoplasmic reticulum membrane network) [direct assay: PMID 9799224]
- PRE6 (located in nucleus) [direct assay: PMID 18504300]
- PRE6 (located in proteasome storage granule) [direct assay: PMID 18504300]
- PRE6 (part of proteasome core complex, alpha-subunit complex) [direct assay: PMID 9087403]